ACTN4: pathway-derived functional interactions
Reactome functional interaction network. Organism: Homo sapiens.

ACTN4 is acted on by [catalysis, same complex, shared input] PTK2, PTK2B.
ACTN4 is acted on by [expression control] NRF1.
ACTN4 is functionally linked, without direction, to [same complex, shared input] ACTB, ACTBL2, ACTG1, COL10A1, COL11A1, COL11A2, COL12A1, COL13A1, COL14A1, COL15A1, COL16A1, COL17A1, COL1A1, COL1A2, COL20A1, COL27A1, COL2A1, COL3A1, COL4A1, COL4A2, COL4A3, COL4A4, COL4A5, COL4A6, COL5A1, COL5A2, COL5A3, COL6A1, COL6A2, COL6A3, COL8A1, COL8A2, COL9A1, COL9A2, COL9A3, DMBT1, FLNA, FLNB, FN1, ITGA1, ITGA10, ITGA11, ITGA2, ITGA2B, ITGA3, ITGA4, ITGA5, ITGA6, ITGA7, ITGA8, ITGA9, ITGAD, ITGAE, ITGAL, ITGAM, ITGAV, ITGAX, ITGB1, ITGB2, ITGB4, ITGB5, ITGB6, ITGB7, ITGB8, ITGBL1, KIRREL1, LAMA1, LAMA2, LAMA3, LAMA4, LAMA5, LAMB1, LAMB2, LAMB3, LAMB4, LAMC1, LAMC2, LAMC3, NPHS1, NTN4, RAB5A, USP6NL, VCL.
ACTN4 is functionally linked, without direction, to [shared input] LIMS1, PARVA, PARVB.